# GLO1
Organism: Homo sapiens

Complexes listed under this subunit:
GLO1 x4 [PDB; PDB:1fro, PDB:3w0u, PDB:3w0t, PDB:1bh5, PDB:7wt1, PDB:1qin, PDB:7wt2, PDB:3vw9]